Category: m13 metallopeptidase
Organism: Homo sapiens
Source: HGNC, functional category of intercellular communication
Parent category: cell surface peptidase

Members (7):
ECE1, ECE2, ECEL1, KEL, MME, MMEL1, PHEX